Reaction catalysed:
- guanosine(37) in tRNA + S-adenosyl-L-methionine = N(1)-methylguanosine(37) in tRNA + S-adenosyl-L-homocysteine + H(+)
Rhea reactions: guanosine(37) in tRNA + S-adenosyl-L-methionine = N(1)-methylguanosine(37) in tRNA + S-adenosyl-L-homocysteine + H(+) (RHEA:36899)

Swiss-Prot proteins (705 in 700 organisms):
- Acaryochloris marina (strain MBIC 11017): trmD (B0CAM2)
- Acholeplasma laidlawii (strain PG-8A): trmD (A9NHF7)
- Acidothermus cellulolyticus (strain ATCC 43068 / DSM 8971 / 11B): trmD (A0LV70)
- Acinetobacter baumannii (strain AB0057): trmD (B7IAT0)
- Acinetobacter baumannii (strain AB307-0294): trmD (B7GVS0)
- Acinetobacter baumannii (strain ACICU): trmD (B2HZV3)
- Acinetobacter baumannii (strain ATCC 17978 / DSM 105126 / CIP 53.77 / LMG 1025 / NCDC KC755 / 5377): trmD (A3M9G5)
- Acinetobacter baumannii (strain AYE): trmD (B0V8J1)
- Acinetobacter baumannii (strain SDF): trmD (B0VQ58)
- Acinetobacter baylyi (strain ATCC 33305 / BD413 / ADP1): trmD (Q43963)
- Actinobacillus pleuropneumoniae serotype 3 (strain JL03): trmD (B0BSW0)
- Actinobacillus pleuropneumoniae serotype 5b (strain L20): trmD (A3N386)
- Actinobacillus pleuropneumoniae serotype 7 (strain AP76): trmD (B3GZ40)
- Actinobacillus succinogenes (strain ATCC 55618 / DSM 22257 / CCUG 43843 / 130Z): trmD (A6VLP6)
- Aedes aegypti (Yellowfever mosquito) (Culex aegypti): AAEL009603 (Q16VC0)
- Aeromonas hydrophila subsp. hydrophila (strain ATCC 7966 / DSM 30187 / BCRC 13018 / CCUG 14551 / JCM 1027 / KCTC 2358 / NCIMB 9240 / NCTC 8049): trmD (A0KG25)
- Aeromonas salmonicida (strain A449): trmD (A4SIV9)
- Agrobacterium fabrum (strain C58 / ATCC 33970) (Agrobacterium tumefaciens (strain C58)): trmD (Q8UBZ7)
- Ajellomyces capsulatus (strain G186AR / H82 / ATCC MYA-2454 / RMSCC 2432) (Darling's disease fungus) (Histoplasma capsulatum): TRM5 (C0NUP2)
- Albidiferax ferrireducens (strain ATCC BAA-621 / DSM 15236 / T118) (Rhodoferax ferrireducens): trmD (Q21YL6)
- Alcanivorax borkumensis (strain ATCC 700651 / DSM 11573 / NCIMB 13689 / SK2): trmD (Q0VRF0)
- Aliivibrio fischeri (strain ATCC 700601 / ES114) (Vibrio fischeri): trmD (Q5E7F0)
- Aliivibrio fischeri (strain MJ11) (Vibrio fischeri): trmD (B5FAE7)
- Aliivibrio salmonicida (strain LFI1238) (Vibrio salmonicida (strain LFI1238)): trmD (B6EGC1)
- Alkaliphilus metalliredigens (strain QYMF): trmD (A6TRS6)
- Alkaliphilus oremlandii (strain OhILAs) (Clostridium oremlandii (strain OhILAs)): trmD (A8MHC4)
- Anaeromyxobacter dehalogenans (strain 2CP-C): trmD (Q2IJ54)
- Anaeromyxobacter dehalogenans (strain ATCC BAA-258 / DSM 21875 / 2CP-1): trmD (B8J893)
- Anaeromyxobacter sp. (strain Fw109-5): trmD (A7HBQ1)
- Anaeromyxobacter sp. (strain K): trmD (B4UBD2)
- Anaplasma marginale (strain Florida): trmD (B9KH73)
- Anaplasma marginale (strain St. Maries): trmD (Q5P9F9)
- Anaplasma phagocytophilum (strain HZ): trmD (Q2GIL5)
- Anopheles darlingi (Mosquito): AND_009348 (E3WPP8)
- Anopheles gambiae (African malaria mosquito): AGAP006124 (Q7Q5Z3)
- Anoxybacillus flavithermus (strain DSM 21510 / WK1): trmD (B7GGD9)
- Aquifex aeolicus (strain VF5): trmD (O67463)
- Arabidopsis thaliana (Mouse-ear cress): At3g56120 (Q93YU6), At4g27340 (Q6NQ64)
- Aromatoleum aromaticum (strain DSM 19018 / LMG 30748 / EbN1) (Azoarcus sp. (strain EbN1)): trmD (Q5NXM5)
- Arthrobacter sp. (strain FB24): trmD (A0JXT9)
- Aspergillus fumigatus (strain ATCC MYA-4609 / CBS 101355 / FGSC A1100 / Af293) (Neosartorya fumigata): trm5 (Q4WX30)
- Aspergillus nidulans (strain FGSC A4 / ATCC 38163 / CBS 112.46 / NRRL 194 / M139) (Emericella nidulans): trm5 (C8VJ35)
- Aster yellows witches'-broom phytoplasma (strain AYWB): trmD (Q2NJG9)
- Azobacteroides pseudotrichonymphae genomovar. CFP2: trmD (B6YQ31)
- Bacillus anthracis: trmD (Q81JG7)
- Bacillus anthracis (strain A0248): trmD (C3P5P2)
- Bacillus anthracis (strain CDC 684 / NRRL 3495): trmD (C3L786)
- Bacillus cereus (strain 03BB102): trmD (C1EP65)
- Bacillus cereus (strain AH187): trmD (B7HLH4)
- Bacillus cereus (strain AH820): trmD (B7JJS7)
- Bacillus cereus (strain ATCC 10987 / NRS 248): trmD (Q732M9)
- Bacillus cereus (strain ATCC 14579 / DSM 31 / CCUG 7414 / JCM 2152 / NBRC 15305 / NCIMB 9373 / NCTC 2599 / NRRL B-3711): trmD (Q812X2)
- Bacillus cereus (strain B4264): trmD (B7HDW4)
- Bacillus cereus (strain G9842): trmD (B7IUK0)
- Bacillus cereus (strain Q1): trmD (B9IVD0)
- Bacillus cereus (strain ZK / E33L): trmD (Q636I5)
- Bacillus licheniformis (strain ATCC 14580 / DSM 13 / JCM 2505 / CCUG 7422 / NBRC 12200 / NCIMB 9375 / NCTC 10341 / NRRL NRS-1264 / Gibson 46): trmD (Q65JP6)
- Bacillus mycoides (strain KBAB4) (Bacillus weihenstephanensis): trmD (A9VT79)
- Bacillus pumilus (strain SAFR-032): trmD (A8FD67)
- Bacillus subtilis (strain 168): trmD (O31741)
- Bacillus thuringiensis (strain Al Hakam): trmD (A0RHL4)
- Bacillus thuringiensis subsp. konkukian (strain 97-27): trmD (Q6HEX4)
- Bacillus velezensis (strain DSM 23117 / BGSC 10A6 / LMG 26770 / FZB42) (Bacillus amyloliquefaciens subsp. plantarum): trmD (A7Z4M3)
- Bacteroides fragilis (strain ATCC 25285 / DSM 2151 / CCUG 4856 / JCM 11019 / LMG 10263 / NCTC 9343 / Onslow / VPI 2553 / EN-2): trmD (Q5LCI1)
- Bacteroides fragilis (strain YCH46): trmD (Q64TM8)
- Bacteroides thetaiotaomicron (strain ATCC 29148 / DSM 2079 / JCM 5827 / CCUG 10774 / NCTC 10582 / VPI-5482 / E50): trmD (Q8A9C2)
- Bartonella bacilliformis (strain ATCC 35685 / KC583 / Herrer 020/F12,63): trmD (A1UR21)
- Bartonella henselae (strain ATCC 49882 / DSM 28221 / CCUG 30454 / Houston 1) (Rochalimaea henselae): trmD (Q6G1R9)
- Bartonella quintana (strain Toulouse) (Rochalimaea quintana): trmD (Q6FYH4)
- Bartonella tribocorum (strain DSM 28219 / CCUG 45778 / CIP 105476 / IBS 506): trmD (A9IZA2)
- Batrachochytrium dendrobatidis (strain JAM81 / FGSC 10211) (Frog chytrid fungus): TRM5 (F4NUJ6)
- Baumannia cicadellinicola subsp. Homalodisca coagulata: trmD (Q1LTR1)
- Bdellovibrio bacteriovorus (strain ATCC 15356 / DSM 50701 / NCIMB 9529 / HD100): trmD (Q6ML97)
- Bifidobacterium adolescentis (strain ATCC 15703 / DSM 20083 / NCTC 11814 / E194a): trmD (A0ZZV4)
- Bifidobacterium animalis subsp. lactis (strain AD011): trmD (B8DVQ3)
- Bifidobacterium longum (strain DJO10A): trmD (B3DTR2)
- Bifidobacterium longum (strain NCC 2705): trmD (Q8CY56)
- Bifidobacterium longum subsp. infantis (strain ATCC 15697 / DSM 20088 / JCM 1222 / NCTC 11817 / S12): trmD (B7GMW8)
- Blochmanniella floridana: trmD (Q7U345)
- Blochmanniella pennsylvanica (strain BPEN): trmD (Q493M1)
- Bordetella avium (strain 197N): trmD (Q2KY83)
- Bordetella bronchiseptica (strain ATCC BAA-588 / NCTC 13252 / RB50) (Alcaligenes bronchisepticus): trmD (Q7U384)
- Bordetella parapertussis (strain 12822 / ATCC BAA-587 / NCTC 13253): trmD (Q7U374)
- Bordetella pertussis (strain Tohama I / ATCC BAA-589 / NCTC 13251): trmD (Q7U361)
- Borrelia duttonii (strain Ly): trmD (B5RMP3)
- Borrelia garinii subsp. bavariensis (strain ATCC BAA-2496 / DSM 23469 / PBi) (Borreliella bavariensis): trmD (Q660H3)
- Borrelia hermsii (strain HS1 / DAH): trmD (B2S140)
- Borrelia recurrentis (strain A1): trmD (B5RQ39)
- Borrelia turicatae (strain 91E135): trmD (A1R0C2)
- Borreliella burgdorferi (strain ATCC 35210 / DSM 4680 / CIP 102532 / B31) (Borrelia burgdorferi): trmD (O51641)
- Bos taurus (Bovine): TRMT5 (Q3MHN8)
- Bradyrhizobium diazoefficiens (strain JCM 10833 / BCRC 13528 / IAM 13628 / NBRC 14792 / USDA 110): trmD (Q89X36)
- Brevibacillus brevis (strain 47 / JCM 6285 / NBRC 100599): trmD (C0ZFN1)
- Brucella abortus (strain 2308): trmD (Q2YLT1)
- Brucella abortus (strain S19): trmD (B2S868)
- Brucella abortus biovar 1 (strain 9-941): trmD (Q57AY4)
- Brucella canis (strain ATCC 23365 / NCTC 10854 / RM-666): trmD (A9M8Q0)
- Brucella melitensis biotype 1 (strain ATCC 23456 / CCUG 17765 / NCTC 10094 / 16M): trmD (Q8YJD7)
- Brucella melitensis biotype 2 (strain ATCC 23457): trmD (C0RFF8)
- Brucella ovis (strain ATCC 25840 / 63/290 / NCTC 10512): trmD (A5VSP1)
- Brucella suis (strain ATCC 23445 / NCTC 10510): trmD (B0CIR8)
- Brucella suis biovar 1 (strain 1330): trmD (Q8CY35)
- Buchnera aphidicola subsp. Acyrthosiphon pisum (strain APS) (Acyrthosiphon pisum symbiotic bacterium): trmD (P57476)
- Buchnera aphidicola subsp. Baizongia pistaciae (strain Bp): trmD (P59518)
- Buchnera aphidicola subsp. Schizaphis graminum (strain Sg): trmD (Q8K9F4)
- Burkholderia ambifaria (strain ATCC BAA-244 / DSM 16087 / CCUG 44356 / LMG 19182 / AMMD) (Burkholderia cepacia (strain AMMD)): trmD (Q0BH67)
- Burkholderia ambifaria (strain MC40-6): trmD (B1YV59)
- Burkholderia cenocepacia (strain ATCC BAA-245 / DSM 16553 / LMG 16656 / NCTC 13227 / J2315 / CF5610) (Burkholderia cepacia (strain J2315)): trmD (B4EAN4)
- Burkholderia cenocepacia (strain HI2424): trmD (A0K5P7)
- Burkholderia lata (strain ATCC 17760 / DSM 23089 / LMG 22485 / NCIMB 9086 / R18194 / 383): trmD (Q39ID4)
- Burkholderia mallei (strain ATCC 23344): trmD (Q62M52)
- Burkholderia mallei (strain NCTC 10229): trmD (A2S4N8)
- Burkholderia mallei (strain NCTC 10247): trmD (A3MHR9)
- Burkholderia mallei (strain SAVP1): trmD (A1V6J2)
- Burkholderia multivorans (strain ATCC 17616 / 249): trmD (A9ADS9)
- Burkholderia orbicola (strain AU 1054): trmD (Q1BY02)
- Burkholderia orbicola (strain MC0-3): trmD (B1JXU5)
- Burkholderia pseudomallei (strain 1106a): trmD (A3NXU1)
- Burkholderia pseudomallei (strain 1710b): trmD (Q3JQ08)
- Burkholderia pseudomallei (strain 668): trmD (A3NC05)
- Burkholderia pseudomallei (strain K96243): trmD (Q63S32)
- Burkholderia thailandensis (strain ATCC 700388 / DSM 13276 / CCUG 48851 / CIP 106301 / E264): trmD (Q2SXZ9)
- Burkholderia vietnamiensis (strain G4 / LMG 22486) (Burkholderia cepacia (strain R1808)): trmD (A4JCJ9)
- Caenorhabditis elegans: C53A5.17 (A8WHT1)
- Caldanaerobacter subterraneus subsp. tengcongensis (strain DSM 15242 / JCM 11007 / NBRC 100824 / MB4) (Thermoanaerobacter tengcongensis): trmD (Q8R5S2)
- Caldicellulosiruptor saccharolyticus (strain ATCC 43494 / DSM 8903 / Tp8T 6331): trmD (A4XLF1)
- Campylobacter curvus (strain 525.92): trmD (A7GZB1)
- Campylobacter fetus subsp. fetus (strain 82-40): trmD (A0RPR6)
- Campylobacter hominis (strain ATCC BAA-381 / DSM 21671 / CCUG 45161 / LMG 19568 / NCTC 13146 / CH001A): trmD (A7I0V7)
- Campylobacter jejuni (strain RM1221): trmD (Q5HV68)
- Campylobacter jejuni subsp. doylei (strain ATCC BAA-1458 / RM4099 / 269.97): trmD (A7H4B2)
- Campylobacter jejuni subsp. jejuni serotype O:2 (strain ATCC 700819 / NCTC 11168): trmD (Q9PPJ4)
- Campylobacter jejuni subsp. jejuni serotype O:23/36 (strain 81-176): trmD (A1VZ68)
- Campylobacter jejuni subsp. jejuni serotype O:6 (strain 81116 / NCTC 11828): trmD (A8FLE2)
- Candida albicans (strain SC5314 / ATCC MYA-2876) (Yeast): TRM5 (Q59TN1)
- Candida albicans (strain WO-1) (Yeast): TRM5 (C4YH95)
- Carboxydothermus hydrogenoformans (strain ATCC BAA-161 / DSM 6008 / Z-2901): trmD (Q3AC72)
- Caulobacter vibrioides (strain ATCC 19089 / CIP 103742 / CB 15) (Caulobacter crescentus): trmD (Q9ABM9)
- Cereibacter sphaeroides (strain ATCC 17023 / DSM 158 / JCM 6121 / CCUG 31486 / LMG 2827 / NBRC 12203 / NCIMB 8253 / ATH 2.4.1.) (Rhodobacter sphaeroides): trmD (Q3IZ05)
- Cereibacter sphaeroides (strain KD131 / KCTC 12085) (Rhodobacter sphaeroides): trmD (B9KNX7)
- Chelativorans sp. (strain BNC1): trmD (Q11CR0)
- Chlamydia abortus (strain DSM 27085 / S26/3) (Chlamydophila abortus): trmD (Q5L5L8)
- Chlamydia caviae (strain ATCC VR-813 / DSM 19441 / 03DC25 / GPIC) (Chlamydophila caviae): trmD (Q820E4)
- Chlamydia felis (strain Fe/C-56) (Chlamydophila felis): trmD (Q255B1)
- Chlamydia muridarum (strain MoPn / Nigg): trmD (Q9PL12)
- Chlamydia pneumoniae (Chlamydophila pneumoniae): trmD (Q9Z964)
- Chlamydia trachomatis serovar A (strain ATCC VR-571B / DSM 19440 / HAR-13): trmD (Q3KMZ5)
- Chlamydia trachomatis serovar D (strain ATCC VR-885 / DSM 19411 / UW-3/Cx): trmD (O84030)
- Chlamydia trachomatis serovar L2 (strain ATCC VR-902B / DSM 19102 / 434/Bu): trmD (B0B9D4)
- Chlamydia trachomatis serovar L2b (strain UCH-1/proctitis): trmD (B0BB13)
- Chlorobaculum tepidum (strain ATCC 49652 / DSM 12025 / NBRC 103806 / TLS) (Chlorobium tepidum): trmD (Q8KD90)
- Chlorobium chlorochromatii (strain CaD3): trmD (Q3ASF7)
- Chlorobium luteolum (strain DSM 273 / BCRC 81028 / 2530) (Pelodictyon luteolum): trmD (Q3B4A1)
- Chloroflexus aggregans (strain MD-66 / DSM 9485): trmD (B8G9R8)
- Chloroflexus aurantiacus (strain ATCC 29364 / DSM 637 / Y-400-fl): trmD (B9LI79)
- Chloroflexus aurantiacus (strain ATCC 29366 / DSM 635 / J-10-fl): trmD (A9WDJ3)
- Chloroherpeton thalassium (strain ATCC 35110 / GB-78): trmD (B3QXJ6)
- Christiangramia forsetii (strain DSM 17595 / CGMCC 1.15422 / KT0803) (Gramella forsetii): trmD (A0LZ03)
- Chromobacterium violaceum (strain ATCC 12472 / DSM 30191 / JCM 1249 / CCUG 213 / NBRC 12614 / NCIMB 9131 / NCTC 9757 / MK): trmD (Q7MBD6)
- Chromohalobacter israelensis (strain ATCC BAA-138 / DSM 3043 / CIP 106854 / NCIMB 13768 / 1H11) (Chromohalobacter salexigens): trmD (Q1QT50)
- Ciona intestinalis (Transparent sea squirt) (Ascidia intestinalis): F7A355
- Citrifermentans bemidjiense (strain ATCC BAA-1014 / DSM 16622 / JCM 12645 / Bem) (Geobacter bemidjiensis): trmD (B5EBC9)
- Clavibacter michiganensis subsp. michiganensis (strain NCPPB 382): trmD (A5CQR1)
- Clavibacter sepedonicus (Clavibacter michiganensis subsp. sepedonicus): trmD (B0REN1)
- Clostridioides difficile (strain 630) (Peptoclostridium difficile): trmD (Q18BC2)
- Clostridium acetobutylicum (strain ATCC 824 / DSM 792 / JCM 1419 / IAM 19013 / LMG 5710 / NBRC 13948 / NRRL B-527 / VKM B-1787 / 2291 / W): trmD (Q97I94)
- Clostridium beijerinckii (strain ATCC 51743 / NCIMB 8052) (Clostridium acetobutylicum): trmD (A6LSN1)
- Clostridium botulinum (strain 657 / Type Ba4): trmD (C3L0E3)
- Clostridium botulinum (strain ATCC 19397 / Type A): trmD (A7FW09)
- Clostridium botulinum (strain Alaska E43 / Type E3): trmD (B2V4E5)
- Clostridium botulinum (strain Eklund 17B / Type B): trmD (B2TJ31)
- Clostridium botulinum (strain Hall / ATCC 3502 / NCTC 13319 / Type A): trmD (A5I4M3)
- Clostridium botulinum (strain Kyoto / Type A2): trmD (C1FSL5)
- Clostridium botulinum (strain Langeland / NCTC 10281 / Type F): trmD (A7GG33)
- Clostridium botulinum (strain Loch Maree / Type A3): trmD (B1KWN5)
- Clostridium botulinum (strain Okra / Type B1): trmD (B1II76)
- Clostridium kluyveri (strain ATCC 8527 / DSM 555 / NBRC 12016 / NCIMB 10680 / K1): trmD (A5N816)
- Clostridium kluyveri (strain NBRC 12016): trmD (B9E1H7)
- Clostridium novyi (strain NT): trmD (A0Q0Y0)
- Clostridium perfringens (strain 13 / Type A): trmD (Q8XJP7)
- Clostridium perfringens (strain ATCC 13124 / DSM 756 / JCM 1290 / NCIMB 6125 / NCTC 8237 / Type A): trmD (Q0TPP4)
- Clostridium perfringens (strain SM101 / Type A): trmD (Q0SSB1)
- Clostridium tetani (strain Massachusetts / E88): trmD (Q895M2)
- Colwellia psychrerythraea (strain 34H / ATCC BAA-681) (Vibrio psychroerythus): trmD (Q47WV0)
- Coprinopsis cinerea (strain Okayama-7 / 130 / ATCC MYA-4618 / FGSC 9003) (Inky cap fungus) (Hormographiella aspergillata): TRM5 (A8N339)
- Coprothermobacter proteolyticus (strain ATCC 35245 / DSM 5265 / OCM 4 / BT): trmD (B5Y8F3)
- Corynebacterium aurimucosum (strain ATCC 700975 / DSM 44827 / CIP 107346 / CN-1) (Corynebacterium nigricans): trmD (C3PH72)
- Corynebacterium diphtheriae (strain ATCC 700971 / NCTC 13129 / Biotype gravis): trmD (Q6NGI5)
- Corynebacterium efficiens (strain DSM 44549 / YS-314 / AJ 12310 / JCM 11189 / NBRC 100395): trmD (Q8CY26)
- Corynebacterium glutamicum (strain ATCC 13032 / DSM 20300 / JCM 1318 / BCRC 11384 / CCUG 27702 / LMG 3730 / NBRC 12168 / NCIMB 10025 / NRRL B-2784 / 534): trmD (Q8NNX7)
- Corynebacterium jeikeium (strain K411): trmD (Q4JV03)
- Coxiella burnetii (strain CbuG_Q212) (Coxiella burnetii (strain Q212)): trmD (B6J1N4)
- Coxiella burnetii (strain CbuK_Q154) (Coxiella burnetii (strain Q154)): trmD (B6J8J0)
- Coxiella burnetii (strain Dugway 5J108-111): trmD (A9KEE9)
- Coxiella burnetii (strain RSA 331 / Henzerling II): trmD (A9NBQ9)
- Coxiella burnetii (strain RSA 493 / Nine Mile phase I): trmD (Q820X1)
- Crocosphaera subtropica (strain ATCC 51142 / BH68) (Cyanothece sp. (strain ATCC 51142)): trmD (B1WPL5)
- Cronobacter sakazakii (strain ATCC BAA-894) (Enterobacter sakazakii): trmD (A7MEG4)
- Cryptococcus deneoformans (strain JEC21 / ATCC MYA-565) (Cryptococcus neoformans var. neoformans serotype D): TRM5 (Q5KBP2)
- Cupriavidus metallidurans (strain ATCC 43123 / DSM 2839 / NBRC 102507 / CH34) (Ralstonia metallidurans): trmD (Q1LQE0)
- Cupriavidus necator (strain ATCC 17699 / DSM 428 / KCTC 22496 / NCIMB 10442 / H16 / Stanier 337) (Ralstonia eutropha): trmD (Q0KD79)
- Cupriavidus pinatubonensis (strain JMP 134 / LMG 1197) (Cupriavidus necator (strain JMP 134)): trmD (Q46Y84)
- Cupriavidus taiwanensis (strain DSM 17343 / BCRC 17206 / CCUG 44338 / CIP 107171 / LMG 19424 / R1) (Ralstonia taiwanensis (strain LMG 19424)): trmD (B3R398)
- Cutibacterium acnes (strain DSM 16379 / KPA171202) (Propionibacterium acnes): trmD (Q6A7S7)
- Cyanothece sp. (strain PCC 7425 / ATCC 29141): trmD (B8HMF0)
- Cytophaga hutchinsonii (strain ATCC 33406 / DSM 1761 / CIP 103989 / NBRC 15051 / NCIMB 9469 / D465): trmD (Q11YV4)
- Danio rerio (Zebrafish) (Brachydanio rerio): trmt5 (B8A5G9)
- Dechloromonas aromatica (strain RCB): trmD (Q47BI7)
- Dehalococcoides mccartyi (strain ATCC BAA-2100 / JCM 16839 / KCTC 5957 / BAV1): trmD (A5FSB5)
- Dehalococcoides mccartyi (strain ATCC BAA-2266 / KCTC 15142 / 195) (Dehalococcoides ethenogenes (strain 195)): trmD (Q3Z9L3)
- Dehalococcoides mccartyi (strain CBDB1): trmD (Q3ZZA6)
- Deinococcus deserti (strain DSM 17065 / CIP 109153 / LMG 22923 / VCD115): trmD (C1CUT8)
- Deinococcus geothermalis (strain DSM 11300 / CIP 105573 / AG-3a): trmD (Q1IYA3)
- Deinococcus radiodurans (strain ATCC 13939 / DSM 20539 / JCM 16871 / CCUG 27074 / LMG 4051 / NBRC 15346 / NCIMB 9279 / VKM B-1422 / R1): trmD (Q9RSW0)
- Desulfatibacillum aliphaticivorans: trmD (B8FNP3)
- Desulfitobacterium hafniense (strain Y51): trmD (Q24UA9)
- Desulforamulus reducens (strain ATCC BAA-1160 / DSM 100696 / MI-1) (Desulfotomaculum reducens): trmD (A4J665)
- Desulforudis audaxviator (strain MP104C): trmD (B1I2N1)
- Desulfotalea psychrophila (strain LSv54 / DSM 12343): trmD (Q6AJE8)
- Dictyoglomus thermophilum (strain ATCC 35947 / DSM 3960 / H-6-12): trmD (B5YFD5)
- Dictyoglomus turgidum (strain DSM 6724 / Z-1310): trmD (B8E2G4)
- Dictyostelium discoideum (Social amoeba): trmt5 (Q54WD6)
- Drosophila melanogaster (Fruit fly): CG32281 (Q8IRE4)
- Drosophila pseudoobscura pseudoobscura (Fruit fly): GA23546 (B5DPF1)
- Edwardsiella ictaluri (strain 93-146): trmD (C5BGG0)
- Ehrlichia canis (strain Jake): trmD (Q3YQP3)
- Ehrlichia chaffeensis (strain ATCC CRL-10679 / Arkansas): trmD (Q2GI95)
- Ehrlichia ruminantium (strain Gardel): trmD (Q5FGP5)
- Ehrlichia ruminantium (strain Welgevonden): trmD (Q5H9Z7)
- Ehrlichia sennetsu (strain ATCC VR-367 / Miyayama) (Neorickettsia sennetsu): trmD (Q2GCN4)
- Encephalitozoon cuniculi (strain GB-M1) (Microsporidian parasite): TRM5 (Q8SVV3)
- Endomicrobium trichonymphae: trmD (B1GZ20)
- Entamoeba histolytica (strain ATCC 30459 / HM-1:IMSS / ABRM): EHI_111740 (C4M572)
- Enterobacter sp. (strain 638): trmD (A4WDH2)
- Enterococcus faecalis (strain ATCC 700802 / V583): trmD (Q820U3)
- Escherichia coli (strain 55989 / EAEC): trmD (B7LDJ6)
- Escherichia coli (strain ATCC 8739 / DSM 1576 / NBRC 3972 / NCIMB 8545 / WDCM 00012 / Crooks): trmD (B1IVM6)
- Escherichia coli (strain K12 / DH10B): trmD (B1XBS9)
- Escherichia coli (strain K12 / MC4100 / BW2952): trmD (C4ZYM5)
- Escherichia coli (strain K12): trmD (P0A873)
- Escherichia coli (strain SE11): trmD (B6I629)
- Escherichia coli (strain SMS-3-5 / SECEC): trmD (B1LPB4)
- Escherichia coli (strain UTI89 / UPEC): trmD (Q1R8B8)
- Escherichia coli O127:H6 (strain E2348/69 / EPEC): trmD (B7UH56)
- Escherichia coli O139:H28 (strain E24377A / ETEC): trmD (A7ZQ47)
- Escherichia coli O157:H7: trmD (P0A875)
- Escherichia coli O157:H7 (strain EC4115 / EHEC): trmD (B5Z226)
- Escherichia coli O17:K52:H18 (strain UMN026 / ExPEC): trmD (B7N6J3)
- Escherichia coli O45:K1 (strain S88 / ExPEC): trmD (B7MIU5)
- Escherichia coli O6:H1 (strain CFT073 / ATCC 700928 / UPEC): trmD (P0A874)
- Escherichia coli O6:K15:H31 (strain 536 / UPEC): trmD (Q0TEN2)
- Escherichia coli O7:K1 (strain IAI39 / ExPEC): trmD (B7NSA6)
- Escherichia coli O8 (strain IAI1): trmD (B7M976)
- Escherichia coli O81 (strain ED1a): trmD (B7MYA0)
- Escherichia coli O9:H4 (strain HS): trmD (A8A3B4)
- Escherichia fergusonii (strain ATCC 35469 / DSM 13698 / CCUG 18766 / IAM 14443 / JCM 21226 / LMG 7866 / NBRC 102419 / NCTC 12128 / CDC 0568-73): trmD (B7LUW6)
- Exiguobacterium artemiae (strain DSM 17290 / CCUG 55495 / CIP 109462 / JCM 13490 / 255-15) (Exiguobacterium sibiricum): trmD (B1YIM4)
- Exiguobacterium sp. (strain ATCC BAA-1283 / AT1b): trmD (C4L603)
- Fervidobacterium nodosum (strain ATCC 35602 / DSM 5306 / Rt17-B1): trmD (A7HKS1)
- Finegoldia magna (strain ATCC 29328 / DSM 20472 / WAL 2508) (Peptostreptococcus magnus): trmD (B0S047)
- Flavobacterium johnsoniae (strain ATCC 17061 / DSM 2064 / JCM 8514 / BCRC 14874 / CCUG 350202 / NBRC 14942 / NCIMB 11054 / UW101) (Cytophaga johnsonae): trmD (A5FHV7)
- Flavobacterium psychrophilum (strain ATCC 49511 / DSM 21280 / CIP 103535 / JIP02/86): trmD (A6H0R6)
- Francisella philomiragia subsp. philomiragia (strain ATCC 25017 / CCUG 19701 / FSC 153 / O#319-036): trmD (B0TX18)
- Francisella tularensis subsp. holarctica (strain FTNF002-00 / FTA): trmD (A7NEB1)
- Francisella tularensis subsp. holarctica (strain LVS): trmD (Q2A1N5)
- Francisella tularensis subsp. mediasiatica (strain FSC147): trmD (B2SFE4)
- Francisella tularensis subsp. novicida (strain ATCC 15482 / CCUG 33449 / U112): trmD (A0Q859)
- Francisella tularensis subsp. tularensis (strain FSC 198): trmD (Q14JS7)
- Francisella tularensis subsp. tularensis (strain SCHU S4 / Schu 4): trmD (Q5NIC4)
- Francisella tularensis subsp. tularensis (strain WY96-3418): trmD (A4IWA7)
- Frankia alni (strain DSM 45986 / CECT 9034 / ACN14a): trmD (Q0RDP4)
- Frankia casuarinae (strain DSM 45818 / CECT 9043 / HFP020203 / CcI3): trmD (Q2J6Z9)
- Fusarium vanettenii (strain ATCC MYA-4622 / CBS 123669 / FGSC 9596 / NRRL 45880 / 77-13-4) (Fusarium solani subsp. pisi): TRM5 (C7YK87)
- Fusobacterium nucleatum subsp. nucleatum (strain ATCC 25586 / DSM 15643 / BCRC 10681 / CIP 101130 / JCM 8532 / KCTC 2640 / LMG 13131 / VPI 4355): trmD (Q8R5Y4)
- Geobacillus kaustophilus (strain HTA426): trmD (Q5L0P4)
- Geobacter metallireducens (strain ATCC 53774 / DSM 7210 / GS-15): trmD (Q39RN8)
- Geobacter sp. (strain M21): trmD (C6E5I8)
- Geobacter sulfurreducens (strain ATCC 51573 / DSM 12127 / PCA): trmD (Q74FG3)
- Geotalea daltonii (strain DSM 22248 / JCM 15807 / FRC-32) (Geobacter daltonii): trmD (B9M594)
- Geotalea uraniireducens (strain Rf4) (Geobacter uraniireducens): trmD (A5G7Z5)
- Giardia intestinalis (strain ATCC 50803 / WB clone C6) (Giardia lamblia): GL50803_4164 (A8B4Q0)
- Glaesserella parasuis serovar 5 (strain SH0165) (Haemophilus parasuis): trmD (B8F7X3)
- Gloeobacter violaceus (strain ATCC 29082 / PCC 7421): trmD (Q7MBC8)
- Gloeothece citriformis (strain PCC 7424) (Cyanothece sp. (strain PCC 7424)): trmD (B7KHC2)
- Gluconacetobacter diazotrophicus (strain ATCC 49037 / DSM 5601 / CCUG 37298 / CIP 103539 / LMG 7603 / PAl5): trmD (A9HS61)
- Gluconobacter oxydans (strain 621H) (Gluconobacter suboxydans): trmD (Q5FUG1)
- Haemophilus ducreyi (strain 35000HP / ATCC 700724): trmD (Q7U331)
- Haemophilus influenzae (strain 86-028NP): trmD (Q4QNY8)
- Haemophilus influenzae (strain ATCC 51907 / DSM 11121 / KW20 / Rd): trmD (P43912)
- Haemophilus influenzae (strain PittEE): trmD (A5UAV3)
- Haemophilus influenzae (strain PittGG): trmD (A5UG04)
- Hahella chejuensis (strain KCTC 2396): trmD (Q2SL56)
- Halalkalibacterium halodurans (strain ATCC BAA-125 / DSM 18197 / FERM 7344 / JCM 9153 / C-125) (Bacillus halodurans): trmD (Q9KA15)
- Halorhodospira halophila (strain DSM 244 / SL1) (Ectothiorhodospira halophila (strain DSM 244 / SL1)): trmD (A1WUF3)
- Halothermothrix orenii (strain H 168 / OCM 544 / DSM 9562): trmD (B8CW21)
- Helicobacter hepaticus (strain ATCC 51449 / 3B1): trmD (Q7U321)
- Helicobacter pylori (strain ATCC 700392 / 26695) (Campylobacter pylori): trmD (O25766)
- Helicobacter pylori (strain J99 / ATCC 700824) (Campylobacter pylori J99): trmD (Q9ZK66)
- Helicobacter pylori (strain Shi470): trmD (B2UUQ7)
- Heliobacterium modesticaldum (strain ATCC 51547 / Ice1): trmD (B0TH67)
- Herminiimonas arsenicoxydans: trmD (A4G2T7)
- Herpetosiphon aurantiacus (strain ATCC 23779 / DSM 785 / 114-95): trmD (A9B3P8)
- Heterostelium pallidum (strain ATCC 26659 / Pp 5 / PN500) (Cellular slime mold) (Polysphondylium pallidum): trmt5 (D3BT31)
- Histophilus somni (strain 129Pt) (Haemophilus somnus): trmD (Q0I1J8)
- Histophilus somni (strain 2336) (Haemophilus somnus): trmD (B0UVM8)
- Homo sapiens (Human): TRMT5 (Q32P41)
- Hydrogenovibrio crunogenus (strain DSM 25203 / XCL-2) (Thiomicrospira crunogena): trmD (Q31HX8)
- Idiomarina loihiensis (strain ATCC BAA-735 / DSM 15497 / L2-TR): trmD (Q5QUV0)
- Jannaschia sp. (strain CCS1): trmD (Q28UF1)
- Janthinobacterium sp. (strain Marseille) (Minibacterium massiliensis): trmD (A6SVI6)
- Kineococcus radiotolerans (strain ATCC BAA-149 / DSM 14245 / SRS30216): trmD (A6W7V0)
- Klebsiella pneumoniae subsp. pneumoniae (strain ATCC 700721 / MGH 78578): trmD (A6TCL5)
- Klebsiella variicola (strain 342) (Klebsiella pneumoniae): trmD (B5XVK5)
- Kocuria rhizophila (strain ATCC 9341 / DSM 348 / NBRC 103217 / DC2201): trmD (B2GFY4)
- Koribacter versatilis (strain Ellin345): trmD (Q1IMM4)
- Lachnoclostridium phytofermentans (strain ATCC 700394 / DSM 18823 / ISDg) (Clostridium phytofermentans): trmD (A9KLM2)
- Lachnospira eligens (strain ATCC 27750 / DSM 3376 / VPI C15-48 / C15-B4) (Eubacterium eligens): trmD (C4Z429)
- Lacticaseibacillus casei (strain BL23) (Lactobacillus casei): trmD (B3WEU0)
- Lacticaseibacillus paracasei (strain ATCC 334 / BCRC 17002 / CCUG 31169 / CIP 107868 / KCTC 3260 / NRRL B-441) (Lactobacillus paracasei): trmD (Q038K0)
- Lactiplantibacillus plantarum (strain ATCC BAA-793 / NCIMB 8826 / WCFS1) (Lactobacillus plantarum): trmD (Q88WJ2)
- Lactobacillus acidophilus (strain ATCC 700396 / NCK56 / N2 / NCFM): trmD (Q5FJK7)
- Lactobacillus delbrueckii subsp. bulgaricus (strain ATCC 11842 / DSM 20081 / BCRC 10696 / JCM 1002 / NBRC 13953 / NCIMB 11778 / NCTC 12712 / WDCM 00102 / Lb 14): trmD (Q1G9L4)
- Lactobacillus delbrueckii subsp. bulgaricus (strain ATCC BAA-365 / Lb-18): trmD (Q049R8)
- Lactobacillus helveticus (strain DPC 4571): trmD (A8YVT2)
- Lactobacillus johnsonii (strain CNCM I-12250 / La1 / NCC 533): trmD (Q74IQ6)
- Lactococcus lactis subsp. lactis (strain IL1403) (Streptococcus lactis): trmD (Q9CFB7)
- Laribacter hongkongensis (strain HLHK9): trmD (C1DBG0)
- Latilactobacillus sakei subsp. sakei (strain 23K) (Lactobacillus sakei subsp. sakei): trmD (Q38XQ7)
- Legionella pneumophila (strain Lens): trmD (Q5WZE2)
- Legionella pneumophila (strain Paris): trmD (Q5X7Z1)
- Legionella pneumophila subsp. pneumophila (strain Philadelphia 1 / ATCC 33152 / DSM 7513): trmD (Q5ZYH6)
- Leifsonia xyli subsp. xyli (strain CTCB07): trmD (Q6AEA3)
- Leishmania braziliensis: LBRM_16_0320 (A4H8F7)
- Leishmania infantum: LINJ_16_0320 (A4HWT0)
- Leishmania major: LMJF_16_0310 (Q4QEY9)
- Leptospira borgpetersenii serovar Hardjo-bovis (strain JB197): trmD (Q04SW4)
- Leptospira borgpetersenii serovar Hardjo-bovis (strain L550): trmD (Q050Y8)
- Leptospira interrogans serogroup Icterohaemorrhagiae serovar Lai (strain 56601): trmD (Q8CXS8)
- Leptospira interrogans serogroup Icterohaemorrhagiae serovar copenhageni (strain Fiocruz L1-130): trmD (Q72S28)
- Leptothrix cholodnii (strain ATCC 51168 / LMG 8142 / SP-6) (Leptothrix discophora (strain SP-6)): trmD (B1Y0H7)
- Leuconostoc citreum (strain KM20): trmD (B1MZT4)
- Leuconostoc mesenteroides subsp. mesenteroides (strain ATCC 8293 / DSM 20343 / BCRC 11652 / CCM 1803 / JCM 6124 / NCDO 523 / NBRC 100496 / NCIMB 8023 / NCTC 12954 / NRRL B-1118 / 37Y): trmD (Q03W52)

This is EC 2.1.1.228, tRNA (guanine(37)-N(1))-methyltransferase.
Other names: transfer RNA (m(1)G(37)) methyltransferase; tRNA (m(1)G(37)) methyltransferase; tRNA-(N(1)G37) methyltransferase
Class: Transferases (EC 2.-.-.-) > Transferring one-carbon groups (EC 2.1.-.-) > Methyltransferases (EC 2.1.1.-)
Comments:
- This enzyme is important for the maintenance of the correct reading frame during translation.
- Unlike TrmD from Escherichia coli, which recognizes the G(36)pG(37) motif preferentially, the human enzyme (encoded by TRMT5) also methylates inosine at position 37.
- Formerly EC 2.1.1.31. (part 1 of 2)
